Pathway figure: Parallel Recruitment of Multiple Genes into C4 Photosynthesis
Paper: Parallel Recruitment of Multiple Genes into C4 Photosynthesis. Pascal-Antoine Christin, et al. Genome Biol Evol. 2013;5(11):2174-2187. PMC3845648, F1

Caption: Schematic of the C4cycle. Black arrows show the main reactions enabling the fixation of atmospheric CO2 into organic compounds in mesophyll cells until its release in bundle sheath cells, where it feeds the photosynthetic carbon reduction (PCR) cycle. Dashed arrows show the reactions allowing the regeneration of the carbon acceptors. Boxes indicate the enzymes. Those that were recruited in parallel across the three C4 origins are in red. Note that PCK is encoded by only a single gene lineage, which was recruited across two C4 origins. A more detailed schematic of the C4pathway is shown in supplementary figure S1, Supplementary Material online. ALA, alanine; ALA-AT, alanine aminotransferase; ASP, aspartate; ASP-AT, aspartate aminotransferase; β-CA, β-carbonic anhydrase; MA, malate; NAD(P)-MDH, NAD(P)-malate dehydrogenase; NADP-ME, NADP-malic enzyme; OAA, oxaloacetate; PA, pyruvate; PCK, PEP carboxykinase; PCR cycle, C3 photosynthetic carbon reduction cycle; PEP, phosphoenolpyruvate; PEPC, PEP carboxylase; PPDK, pyruvate, phosphate dikinase.
